# Cdc42bpg
Organism: Mus musculus
Protein name: Serine/threonine-protein kinase MRCK gamma

Ligands in cell-cell communication lists:
Rac1 (Ras-related C3 botulinum toxin substrate 1): listed by Ding 2016